# Module M33: regulation of transcription, DNA-templated

Organism: Bacillus subtilis subsp. subtilis str. 168
Source: Abasy Atlas
Method: natural decomposition of the regulatory network into locally independent modules

Genes:
- yqaE: XRE family transcriptional regulator
- yqaF: XRE family transcriptional regulator
- yqaG: transcriptional regulator
- yqaH: hypothetical protein
- yqaI: hypothetical protein
- yqaJ: hypothetical protein
- yqaK: hypothetical protein
- yqaL: DNA-binding protein
- yqaM: hypothetical protein
- yqaN: hypothetical protein
- yqdA: hypothetical protein
- yqzO: hypothetical protein

Enriched processes: regulation of transcription, DNA-templated (GO:0006355, q = 1.8e-02)
